Pathway: L-lysine biosynthesis via DAP pathway
Organism: Daucus carota (Wild carrot)

Class: Amino-acid biosynthesis

Sub-pathway: (S)-tetrahydrodipicolinate from L-aspartate
Step 1 of 4: Bifunctional aspartokinase/homoserine dehydrogenase, chloroplastic, UniProt P37142, EC 2.7.2.4, 1.1.1.3
  L-aspartate 4-semialdehyde + NADPH + H(+) => L-homoserine + NADP(+) [RHEA:15761]
  L-aspartate 4-semialdehyde + NADH + H(+) => L-homoserine + NAD(+) [RHEA:15757]
  L-aspartate + ATP => 4-phospho-L-aspartate + ADP [RHEA:23776]
  Cofactors: a metal cation
  Location: Plastid, chloroplast
  Function: Bifunctional aspartate kinase and homoserine dehydrogenase that catalyzes the first and the third steps toward the synthesis of lysine, methionine and threonine from aspartate.
  Evidence for the pathway: by similarity
